References for The Dentilisin (Dentilisin) Family (TC 9.B.355)
============================================================

Anand, A., A. Luthra, M.E. Edmond, M. Ledoyt, M.J. Caimano, and J.D. Radolf. (2013). The major outer sheath protein (Msp) of Treponema denticola has a bipartite domain architecture and exists as periplasmic and outer membrane-spanning conformers. J. Bacteriol. 195: 2060-2071.
Anderson, E.D., S.S. Molloy, F. Jean, H. Fei, S. Shimamura, and G. Thomas. (2002). The ordered and compartment-specfific autoproteolytic removal of the furin intramolecular chaperone is required for enzyme activation. J. Biol. Chem. 277: 12879-12890.
Fenno, J.C., P.M. Hannam, W.K. Leung, M. Tamura, V.J. Uitto, and B.C. McBride. (1998). Cytopathic effects of the major surface protein and the chymotrypsinlike protease of Treponema denticola. Infect. Immun. 66: 1869-1877.
Godovikova, V., M.P. Goetting-Minesky, and J.C. Fenno. (2011). Composition and localization of Treponema denticola outer membrane complexes. Infect. Immun. 79: 4868-4875.
Godovikova, V., M.P. Goetting-Minesky, J.C. Timm, and J.C. Fenno. (2019). Immunotopological Analysis of the Major Surface Protein (Msp). J. Bacteriol. 201:.
Mathers, D.A., W.K. Leung, J.C. Fenno, Y. Hong, and B.C. McBride. (1996). The major surface protein complex of Treponema denticola depolarizes and induces ion channels in HeLa cell membranes. Infect. Immun. 64: 2904-2910.